TPST2: pathway-derived functional interactions
Reactome functional interaction network. Organism: Homo sapiens.

TPST2 acts on [catalysis] F8, PODXL2.